A compound

## Properties
- Formula: C27H31O16
- Exact mass: 611.1612
- Mol weight: 611.52

## Reactions
- this compound + p-Coumaroyl-CoA <=> Cyanidin 3-O-(6-O-p-coumaroyl)glucoside-5-O-glucoside + CoA (R06545, EC 2.3.1.215)
- Cyanidin 3-O-glucoside + UDP-glucose <=> this compound + UDP (R06546, EC 2.4.1.298)
- this compound + p-Coumaroyl-CoA <=> Cyanidin 3-O-beta-D-glucoside 5-O-(6-coumaroyl-beta-D-glucoside) + CoA (R07882, EC 2.3.1.153)
- Cyanidin 5-O-glucoside <=> this compound (R07909, EC 2.4.1.-)
- this compound + Caffeoyl-CoA <=> Cyanidin 3-glucoside 5-caffeoylglucoside + CoA (R07931, EC 2.3.1.153)
- 1-O-Sinapoyl-beta-D-glucose + Cyanidin 3-O-glucoside <=> Sinapate + this compound (R10261, EC 2.4.1.299)

## Pathways
- Anthocyanin biosynthesis (map00942)

## Classification
- Lipids > PK  Polyketides > PK12 Flavonoids > PK1201 Anthocyanidins
- Phytochemical compounds > Flavonoids > Flavonoids > Anthocyanidins and anthocyanins
- Glycosides > O-glycosides > Anthocyanin glycosides > Glycosylated cyanidin
- Dietary phytochemicals [br08012.html] > Flavonoids

Name of this compound: Cyanidin 3,5-O-diglucoside
KEGG compound C08639
Also called: Cyanin; Cyanidin 3,5-di-O-glucoside; Cyanidin 3,5-di-O-beta-D-glucoside

## Cross-references
- CAS: 20905-74-2
- PubChem: 10832
- LIPIDMAPS: LMPK12010113
- KNApSAcK: C00038883
- NIKKAJI: J294.525H
